Protein: Neurog3 (neurogenin 3)
Species: Mus musculus
Database: PhosphoSitePlus regulatory sites
Protein type: Cell development/differentiation; DNA-binding; Transcription factor
UniProt: P70661

Modified sites with a known effect (1):
- S183 phosphorylation: VSQAGNLsPTASLEE | function: protein degradation; molecular association, regulation; ubiquitination | protein binding: FBXW7 (induced) | PMID 25105579
